Organism: Homo sapiens (Human)

Member: Cytochrome P450 1A2, gene CYP1A2, UniProt P05177, EC 1.14.14.1, 4.2.1.152
  an organic molecule + reduced [NADPH--hemoprotein reductase] + O2 => an alcohol + oxidized [NADPH--hemoprotein reductase] + H2O + H(+) [RHEA:17149] PMID:11555828, PMID:12865317, PMID:9435160
  17beta-estradiol + reduced [NADPH--hemoprotein reductase] + O2 => 2-hydroxy-17beta-estradiol + oxidized [NADPH--hemoprotein reductase] + H2O + H(+) [RHEA:47212] PMID:11555828, PMID:12865317
  17beta-estradiol + reduced [NADPH--hemoprotein reductase] + O2 => 4-hydroxy-17beta-estradiol + oxidized [NADPH--hemoprotein reductase] + H2O + H(+) [RHEA:47280] PMID:11555828, PMID:12865317
  estrone + reduced [NADPH--hemoprotein reductase] + O2 => 2-hydroxyestrone + oxidized [NADPH--hemoprotein reductase] + H2O + H(+) [RHEA:47208] PMID:12865317
  estrone + reduced [NADPH--hemoprotein reductase] + O2 => 4-hydroxyestrone + oxidized [NADPH--hemoprotein reductase] + H2O + H(+) [RHEA:47292] PMID:12865317
  cholesterol + reduced [NADPH--hemoprotein reductase] + O2 => 25-hydroxycholesterol + oxidized [NADPH--hemoprotein reductase] + H2O + H(+) [RHEA:50256] PMID:21576599
  all-trans-retinol + reduced [NADPH--hemoprotein reductase] + O2 => all-trans-retinal + oxidized [NADPH--hemoprotein reductase] + 2 H2O + H(+) [RHEA:42092] PMID:10681376
  all-trans-retinal + reduced [NADPH--hemoprotein reductase] + O2 => all-trans-retinoate + oxidized [NADPH--hemoprotein reductase] + H2O + 2 H(+) [RHEA:42088] PMID:10681376
  (5Z,8Z,11Z,14Z)-eicosatetraenoate + reduced [NADPH--hemoprotein reductase] + O2 => (14R,15S)-epoxy-(5Z,8Z,11Z)-eicosatrienoate + oxidized [NADPH--hemoprotein reductase] + H2O + H(+) [RHEA:49860] PMID:19965576
  (5Z,8Z,11Z,14Z)-eicosatetraenoate + reduced [NADPH--hemoprotein reductase] + O2 => (14S,15R)-epoxy-(5Z,8Z,11Z)-eicosatrienoate + oxidized [NADPH--hemoprotein reductase] + H2O + H(+) [RHEA:49856] PMID:19965576
  (5Z,8Z,11Z,14Z,17Z)-eicosapentaenoate + reduced [NADPH--hemoprotein reductase] + O2 => (17R,18S)-epoxy-(5Z,8Z,11Z,14Z)-eicosatetraenoate + oxidized [NADPH--hemoprotein reductase] + H2O + H(+) [RHEA:39779] PMID:19965576
  (4Z,7Z,10Z,13Z,16Z,19Z)-docosahexaenoate + reduced [NADPH--hemoprotein reductase] + O2 => (19R,20S)-epoxy-(4Z,7Z,10Z,13Z,16Z)-docosapentaenoate + oxidized [NADPH--hemoprotein reductase] + H2O + H(+) [RHEA:52120] PMID:19965576
  (5S)-hydroperoxy-(6E,8Z,11Z,14Z)-eicosatetraenoate => 5-oxo-(6E,8Z,11Z,14Z)-eicosatetraenoate + H2O [RHEA:48632] PMID:21068195
  (12S)-hydroperoxy-(5Z,8Z,10E,14Z)-eicosatetraenoate => 12-oxo-(5Z,8Z,10E,14Z)-eicosatetraenoate + H2O [RHEA:37947] PMID:21068195
  (15S)-hydroperoxy-(5Z,8Z,11Z,13E)-eicosatetraenoate => 15-oxo-(5Z,8Z,11Z,13E)-eicosatetraenoate + H2O [RHEA:48636] PMID:21068195
  (13S)-hydroperoxy-(9Z,11E)-octadecadienoate => 13-oxo-(9Z,11E)-octadecadienoate + H2O [RHEA:48716] PMID:21068195
  (5Z,8Z,11Z,14Z)-eicosatetraenoate + reduced [NADPH--hemoprotein reductase] + O2 => 13-hydroxy-(5Z,8Z,11Z,14Z)-eicosatetraenoate + oxidized [NADPH--hemoprotein reductase] + H2O + H(+) [RHEA:52292] PMID:9435160
  (5Z,8Z,11Z,14Z)-eicosatetraenoate + reduced [NADPH--hemoprotein reductase] + O2 => 19-hydroxy-(5Z,8Z,11Z,14Z)-eicosatetraenoate + oxidized [NADPH--hemoprotein reductase] + H2O + H(+) [RHEA:39759] PMID:9435160
  (9Z,12Z)-octadecadienoate + reduced [NADPH--hemoprotein reductase] + O2 => 11-hydroxy-(9Z,12Z)-octadecadienoate + oxidized [NADPH--hemoprotein reductase] + H2O + H(+) [RHEA:52284] PMID:9435160
  Cofactors: heme
  Location: Endoplasmic reticulum membrane; Peripheral membrane protein. Microsome membrane; Peripheral membrane protein
  Evidence for the pathway: experimental (PMID:19965576, PMID:21068195, PMID:9435160)
Member: Cytochrome P450 1B1, gene CYP1B1, UniProt Q16678, EC 1.14.14.1, 4.2.1.152
  an organic molecule + reduced [NADPH--hemoprotein reductase] + O2 => an alcohol + oxidized [NADPH--hemoprotein reductase] + H2O + H(+) [RHEA:17149] PMID:10426814, PMID:22888116
  17beta-estradiol + reduced [NADPH--hemoprotein reductase] + O2 => 2-hydroxy-17beta-estradiol + oxidized [NADPH--hemoprotein reductase] + H2O + H(+) [RHEA:47212] PMID:10426814, PMID:11555828, PMID:12865317, PMID:22888116, PMID:23821647
  17beta-estradiol + reduced [NADPH--hemoprotein reductase] + O2 => 4-hydroxy-17beta-estradiol + oxidized [NADPH--hemoprotein reductase] + H2O + H(+) [RHEA:47280] PMID:10426814, PMID:11555828, PMID:12865317, PMID:22888116, PMID:23821647
  estrone + reduced [NADPH--hemoprotein reductase] + O2 => 2-hydroxyestrone + oxidized [NADPH--hemoprotein reductase] + H2O + H(+) [RHEA:47208] PMID:12865317, PMID:22888116
  estrone + reduced [NADPH--hemoprotein reductase] + O2 => 4-hydroxyestrone + oxidized [NADPH--hemoprotein reductase] + H2O + H(+) [RHEA:47292] PMID:12865317, PMID:22888116
  testosterone + reduced [NADPH--hemoprotein reductase] + O2 => 6beta,17beta-dihydroxyandrost-4-en-3-one + oxidized [NADPH--hemoprotein reductase] + H2O + H(+) [RHEA:46296] PMID:10426814
  progesterone + reduced [NADPH--hemoprotein reductase] + O2 => 6beta-hydroxyprogesterone + oxidized [NADPH--hemoprotein reductase] + H2O + H(+) [RHEA:47252] PMID:10426814
  progesterone + reduced [NADPH--hemoprotein reductase] + O2 => 16alpha-hydroxyprogesterone + oxidized [NADPH--hemoprotein reductase] + H2O + H(+) [RHEA:47260] PMID:10426814
  all-trans-retinol + reduced [NADPH--hemoprotein reductase] + O2 => all-trans-retinal + oxidized [NADPH--hemoprotein reductase] + 2 H2O + H(+) [RHEA:42092] PMID:10681376
  all-trans-retinal + reduced [NADPH--hemoprotein reductase] + O2 => all-trans-retinoate + oxidized [NADPH--hemoprotein reductase] + H2O + 2 H(+) [RHEA:42088] PMID:10681376
  (5Z,8Z,11Z,14Z)-eicosatetraenoate + reduced [NADPH--hemoprotein reductase] + O2 => (8R,9S)-epoxy-(5Z,11Z,14Z)-eicosatrienoate + oxidized [NADPH--hemoprotein reductase] + H2O + H(+) [RHEA:49884] PMID:20972997
  (5Z,8Z,11Z,14Z)-eicosatetraenoate + reduced [NADPH--hemoprotein reductase] + O2 => (11R,12S)-epoxy-(5Z,8Z,14Z)-eicosatrienoate + oxidized [NADPH--hemoprotein reductase] + H2O + H(+) [RHEA:49880] PMID:20972997
  (5Z,8Z,11Z,14Z)-eicosatetraenoate + reduced [NADPH--hemoprotein reductase] + O2 => (11S,12R)-epoxy-(5Z,8Z,14Z)-eicosatrienoate + oxidized [NADPH--hemoprotein reductase] + H2O + H(+) [RHEA:49876] PMID:20972997
  (5Z,8Z,11Z,14Z)-eicosatetraenoate + reduced [NADPH--hemoprotein reductase] + O2 => (14R,15S)-epoxy-(5Z,8Z,11Z)-eicosatrienoate + oxidized [NADPH--hemoprotein reductase] + H2O + H(+) [RHEA:49860] PMID:20972997
  (5S)-hydroperoxy-(6E,8Z,11Z,14Z)-eicosatetraenoate => 5-oxo-(6E,8Z,11Z,14Z)-eicosatetraenoate + H2O [RHEA:48632] PMID:21068195
  (12S)-hydroperoxy-(5Z,8Z,10E,14Z)-eicosatetraenoate => 12-oxo-(5Z,8Z,10E,14Z)-eicosatetraenoate + H2O [RHEA:37947] PMID:21068195
  (13S)-hydroperoxy-(9Z,11E)-octadecadienoate => 13-oxo-(9Z,11E)-octadecadienoate + H2O [RHEA:48716] PMID:21068195
  (15S)-hydroperoxy-(5Z,8Z,11Z,13E)-eicosatetraenoate => 15-oxo-(5Z,8Z,11Z,13E)-eicosatetraenoate + H2O [RHEA:48636] PMID:21068195
  Cofactors: heme
  Regulation: Enzyme activity is increased by liposomes containing anionic phospholipids, phosphatidic acid and cardiolipin. Inhibited by naringenin with an IC(50) of 5 uM (PubMed:22888116, PubMed:22935222). Enzyme activity is increased by cytochrome b5.
  Location: Endoplasmic reticulum membrane; Peripheral membrane protein. Microsome membrane; Peripheral membrane protein. Mitochondrion
  Function: A cytochrome P450 monooxygenase involved in the metabolism of various endogenous substrates, including fatty acids, steroid hormones and vitamins (PubMed:10681376, PubMed:11555828, PubMed:12865317, PubMed:15258110, PubMed:20972997). Mechanistically, uses molecular oxygen inserting one oxygen atom into a substrate, and reducing the second into a water molecule, with two electrons provided by NADPH via cytochrome P450 reductase (NADPH--hemoprotein reductase) (PubMed:10681376, PubMed:11555828, PubMed:12865317, PubMed:15258110, PubMed:20972997). Exhibits catalytic activity for the formation of hydroxyestrogens from estrone (E1) and 17beta-estradiol (E2), namely 2- and 4-hydroxy E1 and E2. Displays a predominant hydroxylase activity toward E2 at the C-4 position (PubMed:11555828, PubMed:12865317). Metabolizes testosterone and progesterone to B or D ring hydroxylated metabolites (PubMed:10426814). May act as a major enzyme for all-trans retinoic acid biosynthesis in extrahepatic tissues. Catalyzes two successive oxidative transformation of all-trans retinol to all-trans retinal and then to the active form all-trans retinoic acid (PubMed:10681376, PubMed:15258110). Catalyzes the epoxidation of double bonds of certain PUFA. Converts arachidonic acid toward epoxyeicosatrienoic acid (EpETrE) regioisomers, 8,9-, 11,12-, and 14,15- EpETrE, that function as lipid mediators in the vascular system (PubMed:20972997). Additionally, displays dehydratase activity toward oxygenated eicosanoids hydroperoxyeicosatetraenoates (HpETEs). This activity is independent of cytochrome P450 reductase, NADPH, and O2 (PubMed:21068195). Also involved in the oxidative metabolism of xenobiotics, particularly converting polycyclic aromatic hydrocarbons and heterocyclic aryl amines procarcinogens to DNA-damaging products (PubMed:10426814). Plays an important role in retinal vascular development. Under hyperoxic O2 conditions, promotes retinal angiogenesis and capillary morphogenesis, likely by metabolizing the oxygenated products generated during the oxidative stress. Also, contributes to oxidative homeostasis and ultrastructural organization and function of trabecular meshwork tissue through modulation of POSTN expression (By similarity).
  Evidence for the pathway: experimental (PMID:20972997)
Member: Cytochrome P450 2C8, gene CYP2C8, UniProt P10632, EC 1.14.14.1
  an organic molecule + reduced [NADPH--hemoprotein reductase] + O2 => an alcohol + oxidized [NADPH--hemoprotein reductase] + H2O + H(+) [RHEA:17149] PMID:11093772, PMID:14559847
  (5Z,8Z,11Z,14Z)-eicosatetraenoate + reduced [NADPH--hemoprotein reductase] + O2 => (11R,12S)-epoxy-(5Z,8Z,14Z)-eicosatrienoate + oxidized [NADPH--hemoprotein reductase] + H2O + H(+) [RHEA:49880] PMID:7574697, PMID:15766564
  (5Z,8Z,11Z,14Z)-eicosatetraenoate + reduced [NADPH--hemoprotein reductase] + O2 => (11S,12R)-epoxy-(5Z,8Z,14Z)-eicosatrienoate + oxidized [NADPH--hemoprotein reductase] + H2O + H(+) [RHEA:49876] PMID:7574697, PMID:15766564
  (5Z,8Z,11Z,14Z)-eicosatetraenoate + reduced [NADPH--hemoprotein reductase] + O2 => (14R,15S)-epoxy-(5Z,8Z,11Z)-eicosatrienoate + oxidized [NADPH--hemoprotein reductase] + H2O + H(+) [RHEA:49860] PMID:19965576, PMID:7574697
  (5Z,8Z,11Z,14Z)-eicosatetraenoate + reduced [NADPH--hemoprotein reductase] + O2 => (14S,15R)-epoxy-(5Z,8Z,11Z)-eicosatrienoate + oxidized [NADPH--hemoprotein reductase] + H2O + H(+) [RHEA:49856] PMID:19965576, PMID:7574697
  (5Z,8Z,11Z,14Z,17Z)-eicosapentaenoate + reduced [NADPH--hemoprotein reductase] + O2 => 11,12-epoxy-(5Z,8Z,14Z,17Z)-eicosatetraenoate + oxidized [NADPH--hemoprotein reductase] + H2O + H(+) [RHEA:52172] PMID:15766564
  (5Z,8Z,11Z,14Z,17Z)-eicosapentaenoate + reduced [NADPH--hemoprotein reductase] + O2 => 14,15-epoxy-(5Z,8Z,11Z,17Z)-eicosatetraenoate + oxidized [NADPH--hemoprotein reductase] + H2O + H(+) [RHEA:52176] PMID:15766564
  (5Z,8Z,11Z,14Z,17Z)-eicosapentaenoate + reduced [NADPH--hemoprotein reductase] + O2 => (17R,18S)-epoxy-(5Z,8Z,11Z,14Z)-eicosatetraenoate + oxidized [NADPH--hemoprotein reductase] + H2O + H(+) [RHEA:39779] PMID:19965576
  (5Z,8Z,11Z,14Z,17Z)-eicosapentaenoate + reduced [NADPH--hemoprotein reductase] + O2 => (17S,18R)-epoxy-(5Z,8Z,11Z,14Z)-eicosatetraenoate + oxidized [NADPH--hemoprotein reductase] + H2O + H(+) [RHEA:39783] PMID:19965576
  (4Z,7Z,10Z,13Z,16Z,19Z)-docosahexaenoate + reduced [NADPH--hemoprotein reductase] + O2 => (19R,20S)-epoxy-(4Z,7Z,10Z,13Z,16Z)-docosapentaenoate + oxidized [NADPH--hemoprotein reductase] + H2O + H(+) [RHEA:52120] PMID:19965576
  (4Z,7Z,10Z,13Z,16Z,19Z)-docosahexaenoate + reduced [NADPH--hemoprotein reductase] + O2 => (19S,20R)-epoxy-(4Z,7Z,10Z,13Z,16Z)-docosapentaenoate + oxidized [NADPH--hemoprotein reductase] + H2O + H(+) [RHEA:52124] PMID:19965576
  all-trans-retinoate + reduced [NADPH--hemoprotein reductase] + O2 => all-trans-4-hydroxyretinoate + oxidized [NADPH--hemoprotein reductase] + H2O + H(+) [RHEA:51984] PMID:11093772
  17beta-estradiol + reduced [NADPH--hemoprotein reductase] + O2 => 16alpha,17beta-estriol + oxidized [NADPH--hemoprotein reductase] + H2O + H(+) [RHEA:47332] PMID:14559847
  estrone + reduced [NADPH--hemoprotein reductase] + O2 => 16alpha-hydroxyestrone + oxidized [NADPH--hemoprotein reductase] + H2O + H(+) [RHEA:47204] PMID:14559847
  Cofactors: heme
  Location: Endoplasmic reticulum membrane; Peripheral membrane protein. Microsome membrane; Peripheral membrane protein
  Function: A cytochrome P450 monooxygenase involved in the metabolism of various endogenous substrates, including fatty acids, steroid hormones and vitamins (PubMed:11093772, PubMed:14559847, PubMed:15766564, PubMed:19965576, PubMed:7574697). Mechanistically, uses molecular oxygen inserting one oxygen atom into a substrate, and reducing the second into a water molecule, with two electrons provided by NADPH via cytochrome P450 reductase (NADPH--hemoprotein reductase) (PubMed:11093772, PubMed:14559847, PubMed:15766564, PubMed:19965576, PubMed:7574697). Primarily catalyzes the epoxidation of double bonds of polyunsaturated fatty acids (PUFA) with a preference for the last double bond (PubMed:15766564, PubMed:19965576, PubMed:7574697). Catalyzes the hydroxylation of carbon-hydrogen bonds. Metabolizes all trans-retinoic acid toward its 4-hydroxylated form (PubMed:11093772). Displays 16-alpha hydroxylase activity toward estrogen steroid hormones, 17beta-estradiol (E2) and estrone (E1) (PubMed:14559847). Plays a role in the oxidative metabolism of xenobiotics. It is the principal enzyme responsible for the metabolism of the anti-cancer drug paclitaxel (taxol) (PubMed:26427316).
  Evidence for the pathway: experimental (PMID:15766564, PMID:19965576, PMID:7574697)
Member: Cytochrome P450 2C9, gene CYP2C9, UniProt P11712, EC 1.14.14.1, 1.14.14.53, 1.14.14.51, 1.14.14.52
  an organic molecule + reduced [NADPH--hemoprotein reductase] + O2 => an alcohol + oxidized [NADPH--hemoprotein reductase] + H2O + H(+) [RHEA:17149] PMID:12865317, PMID:21576599, PMID:9435160, PMID:9866708
  (5Z,8Z,11Z,14Z)-eicosatetraenoate + reduced [NADPH--hemoprotein reductase] + O2 => (8R,9S)-epoxy-(5Z,11Z,14Z)-eicosatrienoate + oxidized [NADPH--hemoprotein reductase] + H2O + H(+) [RHEA:49884] PMID:7574697
  (5Z,8Z,11Z,14Z)-eicosatetraenoate + reduced [NADPH--hemoprotein reductase] + O2 => (8S,9R)-epoxy-(5Z,11Z,14Z)-eicosatrienoate + oxidized [NADPH--hemoprotein reductase] + H2O + H(+) [RHEA:49928] PMID:7574697
  (5Z,8Z,11Z,14Z)-eicosatetraenoate + reduced [NADPH--hemoprotein reductase] + O2 => (11R,12S)-epoxy-(5Z,8Z,14Z)-eicosatrienoate + oxidized [NADPH--hemoprotein reductase] + H2O + H(+) [RHEA:49880] PMID:7574697
  (5Z,8Z,11Z,14Z)-eicosatetraenoate + reduced [NADPH--hemoprotein reductase] + O2 => (11S,12R)-epoxy-(5Z,8Z,14Z)-eicosatrienoate + oxidized [NADPH--hemoprotein reductase] + H2O + H(+) [RHEA:49876] PMID:7574697
  (5Z,8Z,11Z,14Z)-eicosatetraenoate + reduced [NADPH--hemoprotein reductase] + O2 => (14R,15S)-epoxy-(5Z,8Z,11Z)-eicosatrienoate + oxidized [NADPH--hemoprotein reductase] + H2O + H(+) [RHEA:49860] PMID:19965576, PMID:7574697
  (5Z,8Z,11Z,14Z)-eicosatetraenoate + reduced [NADPH--hemoprotein reductase] + O2 => (14S,15R)-epoxy-(5Z,8Z,11Z)-eicosatrienoate + oxidized [NADPH--hemoprotein reductase] + H2O + H(+) [RHEA:49856] PMID:19965576, PMID:7574697
  (5Z,8Z,11Z,14Z,17Z)-eicosapentaenoate + reduced [NADPH--hemoprotein reductase] + O2 => 8,9-epoxy-(5Z,11Z,14Z,17Z)-eicosatetraenoate + oxidized [NADPH--hemoprotein reductase] + H2O + H(+) [RHEA:52168] PMID:15766564
  (5Z,8Z,11Z,14Z,17Z)-eicosapentaenoate + reduced [NADPH--hemoprotein reductase] + O2 => 11,12-epoxy-(5Z,8Z,14Z,17Z)-eicosatetraenoate + oxidized [NADPH--hemoprotein reductase] + H2O + H(+) [RHEA:52172] PMID:15766564
  (5Z,8Z,11Z,14Z,17Z)-eicosapentaenoate + reduced [NADPH--hemoprotein reductase] + O2 => 14,15-epoxy-(5Z,8Z,11Z,17Z)-eicosatetraenoate + oxidized [NADPH--hemoprotein reductase] + H2O + H(+) [RHEA:52176] PMID:15766564
  (5Z,8Z,11Z,14Z,17Z)-eicosapentaenoate + reduced [NADPH--hemoprotein reductase] + O2 => (17R,18S)-epoxy-(5Z,8Z,11Z,14Z)-eicosatetraenoate + oxidized [NADPH--hemoprotein reductase] + H2O + H(+) [RHEA:39779] PMID:15766564, PMID:19965576
  cholesterol + reduced [NADPH--hemoprotein reductase] + O2 => 25-hydroxycholesterol + oxidized [NADPH--hemoprotein reductase] + H2O + H(+) [RHEA:50256] PMID:21576599
  17beta-estradiol + reduced [NADPH--hemoprotein reductase] + O2 => 2-hydroxy-17beta-estradiol + oxidized [NADPH--hemoprotein reductase] + H2O + H(+) [RHEA:47212] PMID:12865317
  estrone + reduced [NADPH--hemoprotein reductase] + O2 => 2-hydroxyestrone + oxidized [NADPH--hemoprotein reductase] + H2O + H(+) [RHEA:47208] PMID:12865317
  (5Z,8Z,11Z,14Z)-eicosatetraenoate + reduced [NADPH--hemoprotein reductase] + O2 => (11R)-hydroxy-(5Z,8Z,12E,14Z)-eicosatetraenoate + oxidized [NADPH--hemoprotein reductase] + H2O + H(+) [RHEA:52492] PMID:9866708
  (5Z,8Z,11Z,14Z)-eicosatetraenoate + reduced [NADPH--hemoprotein reductase] + O2 => (12R)-hydroxy-(5Z,8Z,10E,14Z)-eicosatetraenoate + oxidized [NADPH--hemoprotein reductase] + H2O + H(+) [RHEA:52300] PMID:9435160, PMID:9866708
  (5Z,8Z,11Z,14Z)-eicosatetraenoate + reduced [NADPH--hemoprotein reductase] + O2 => (15R)-hydroxy-(5Z,8Z,11Z,13E)-eicosatetraenoate + oxidized [NADPH--hemoprotein reductase] + H2O + H(+) [RHEA:52496] PMID:9866708
  (5Z,8Z,11Z,14Z)-eicosatetraenoate + reduced [NADPH--hemoprotein reductase] + O2 => 10-hydroxy-(5Z,8Z,11Z,14Z)-eicosatetraenoate + oxidized [NADPH--hemoprotein reductase] + H2O + H(+) [RHEA:52296] PMID:9866708
  (9Z,12Z)-octadecadienoate + reduced [NADPH--hemoprotein reductase] + O2 => (13R)-hydroxy-(9Z,11E)-octadecadienoate + oxidized [NADPH--hemoprotein reductase] + H2O + H(+) [RHEA:52500] PMID:9866708
  (9Z,12Z)-octadecadienoate + reduced [NADPH--hemoprotein reductase] + O2 => (9R)-hydroxy-(10E,12Z)-octadecadienoate + oxidized [NADPH--hemoprotein reductase] + H2O + H(+) [RHEA:52504] PMID:9866708
  (5Z,8Z,11Z,14Z)-eicosatetraenoate + reduced [NADPH--hemoprotein reductase] + O2 => 19-hydroxy-(5Z,8Z,11Z,14Z)-eicosatetraenoate + oxidized [NADPH--hemoprotein reductase] + H2O + H(+) [RHEA:39759] PMID:9435160, PMID:9866708
  (5Z,8Z,11Z,14Z)-eicosatetraenoate + reduced [NADPH--hemoprotein reductase] + O2 => 13(S)-hydroxy-(5Z,8Z,11Z,14Z)-eicosatetraenoate + oxidized [NADPH--hemoprotein reductase] + H2O + H(+) [RHEA:52508] PMID:9866708
  (5Z,8Z,11Z,14Z)-eicosatetraenoate + reduced [NADPH--hemoprotein reductase] + O2 => 14,15-epoxy-(5Z,8Z,11Z)-eicosatrienoate + oxidized [NADPH--hemoprotein reductase] + H2O + H(+) [RHEA:51472] PMID:9866708
  (5Z,8Z,11Z,14Z)-eicosatetraenoate + reduced [NADPH--hemoprotein reductase] + O2 => 11,12-epoxy-(5Z,8Z,14Z)-eicosatrienoate + oxidized [NADPH--hemoprotein reductase] + H2O + H(+) [RHEA:51480] PMID:9866708
  (5Z,8Z,11Z,14Z)-eicosatetraenoate + reduced [NADPH--hemoprotein reductase] + O2 => 13-hydroxy-(5Z,8Z,11Z,14Z)-eicosatetraenoate + oxidized [NADPH--hemoprotein reductase] + H2O + H(+) [RHEA:52292] PMID:9435160
  (4R)-limonene + reduced [NADPH--hemoprotein reductase] + O2 = (1R,5S)-carveol + oxidized [NADPH--hemoprotein reductase] + H2O + H(+) [RHEA:18957] PMID:11950794
  (4S)-limonene + reduced [NADPH--hemoprotein reductase] + O2 = (1S,5R)-carveol + oxidized [NADPH--hemoprotein reductase] + H2O + H(+) [RHEA:17945] PMID:11950794
  (4S)-limonene + reduced [NADPH--hemoprotein reductase] + O2 = (4S)-perillyl alcohol + oxidized [NADPH--hemoprotein reductase] + H2O + H(+) [RHEA:23432] PMID:11950794
  Cofactors: heme
  Location: Endoplasmic reticulum membrane; Peripheral membrane protein. Microsome membrane; Peripheral membrane protein
  Evidence for the pathway: experimental (PMID:15766564, PMID:19965576, PMID:7574697, PMID:9435160)
Member: Cytochrome P450 2J2, gene CYP2J2, UniProt P51589, EC 1.14.14.-, 1.14.14.74, 1.14.14.73, 5.4.4.7
  (5Z,8Z,11Z,14Z)-eicosatetraenoate + reduced [NADPH--hemoprotein reductase] + O2 => 5,6-epoxy-(8Z,11Z,14Z)-eicosatrienoate + oxidized [NADPH--hemoprotein reductase] + H2O + H(+) [RHEA:49936] PMID:8631948
  (5Z,8Z,11Z,14Z)-eicosatetraenoate + reduced [NADPH--hemoprotein reductase] + O2 => (8R,9S)-epoxy-(5Z,11Z,14Z)-eicosatrienoate + oxidized [NADPH--hemoprotein reductase] + H2O + H(+) [RHEA:49884] PMID:8631948
  (5Z,8Z,11Z,14Z)-eicosatetraenoate + reduced [NADPH--hemoprotein reductase] + O2 => (8S,9R)-epoxy-(5Z,11Z,14Z)-eicosatrienoate + oxidized [NADPH--hemoprotein reductase] + H2O + H(+) [RHEA:49928] PMID:8631948
  (5Z,8Z,11Z,14Z)-eicosatetraenoate + reduced [NADPH--hemoprotein reductase] + O2 => (11R,12S)-epoxy-(5Z,8Z,14Z)-eicosatrienoate + oxidized [NADPH--hemoprotein reductase] + H2O + H(+) [RHEA:49880] PMID:8631948
  (5Z,8Z,11Z,14Z)-eicosatetraenoate + reduced [NADPH--hemoprotein reductase] + O2 => (11S,12R)-epoxy-(5Z,8Z,14Z)-eicosatrienoate + oxidized [NADPH--hemoprotein reductase] + H2O + H(+) [RHEA:49876] PMID:8631948
  (5Z,8Z,11Z,14Z)-eicosatetraenoate + reduced [NADPH--hemoprotein reductase] + O2 => (14R,15S)-epoxy-(5Z,8Z,11Z)-eicosatrienoate + oxidized [NADPH--hemoprotein reductase] + H2O + H(+) [RHEA:49860] PMID:19965576, PMID:8631948
  (5Z,8Z,11Z,14Z)-eicosatetraenoate + reduced [NADPH--hemoprotein reductase] + O2 => (14S,15R)-epoxy-(5Z,8Z,11Z)-eicosatrienoate + oxidized [NADPH--hemoprotein reductase] + H2O + H(+) [RHEA:49856] PMID:19965576, PMID:8631948
  (15S)-hydroperoxy-(5Z,8Z,11Z,13E)-eicosatetraenoate => (13S)-hydroxy-(14S,15S)-epoxy-(5Z,8Z,11Z)-eicosatrienoate [RHEA:53400] PMID:19737933
  (15S)-hydroperoxy-(5Z,8Z,11Z,13E)-eicosatetraenoate => (13R)-hydroxy-(14S,15S)-epoxy-(5Z,8Z,11Z)-eicosatrienoate [RHEA:37959] PMID:19737933
  (5Z,8Z,11Z,14Z,17Z)-eicosapentaenoate + reduced [NADPH--hemoprotein reductase] + O2 => (17R,18S)-epoxy-(5Z,8Z,11Z,14Z)-eicosatetraenoate + oxidized [NADPH--hemoprotein reductase] + H2O + H(+) [RHEA:39779] PMID:19965576
  (5Z,8Z,11Z,14Z,17Z)-eicosapentaenoate + reduced [NADPH--hemoprotein reductase] + O2 => (17S,18R)-epoxy-(5Z,8Z,11Z,14Z)-eicosatetraenoate + oxidized [NADPH--hemoprotein reductase] + H2O + H(+) [RHEA:39783] PMID:19965576
  (4Z,7Z,10Z,13Z,16Z,19Z)-docosahexaenoate + reduced [NADPH--hemoprotein reductase] + O2 => (19R,20S)-epoxy-(4Z,7Z,10Z,13Z,16Z)-docosapentaenoate + oxidized [NADPH--hemoprotein reductase] + H2O + H(+) [RHEA:52120] PMID:19965576
  (4Z,7Z,10Z,13Z,16Z,19Z)-docosahexaenoate + reduced [NADPH--hemoprotein reductase] + O2 => (19S,20R)-epoxy-(4Z,7Z,10Z,13Z,16Z)-docosapentaenoate + oxidized [NADPH--hemoprotein reductase] + H2O + H(+) [RHEA:52124] PMID:19965576
  albendazole + reduced [NADPH--hemoprotein reductase] + O2 => hydroxyalbendazole + oxidized [NADPH--hemoprotein reductase] + H2O + H(+) [RHEA:56288] PMID:23959307
  albendazole + reduced [NADPH--hemoprotein reductase] + O2 => albendazole S-oxide + oxidized [NADPH--hemoprotein reductase] + H2O + H(+) [RHEA:55924] PMID:19923256
  fenbendazole + reduced [NADPH--hemoprotein reductase] + O2 => fenbendazole S-oxide + oxidized [NADPH--hemoprotein reductase] + H2O + H(+) [RHEA:55928] PMID:23959307
  Cofactors: heme
  Location: Endoplasmic reticulum membrane; Peripheral membrane protein. Microsome membrane; Peripheral membrane protein
  Evidence for the pathway: experimental (PMID:19737933, PMID:19965576, PMID:8631948)
Member: Cytochrome P450 2U1, gene CYP2U1, UniProt Q7Z449, EC 1.14.14.80
  an omega-methyl-long-chain fatty acid + reduced [NADPH--hemoprotein reductase] + O2 => an omega-hydroxy-long-chain fatty acid + oxidized [NADPH--hemoprotein reductase] + H2O + H(+) [RHEA:56748] PMID:14660610, PMID:24563460
  (5Z,8Z,11Z,14Z)-eicosatetraenoate + reduced [NADPH--hemoprotein reductase] + O2 => 19-hydroxy-(5Z,8Z,11Z,14Z)-eicosatetraenoate + oxidized [NADPH--hemoprotein reductase] + H2O + H(+) [RHEA:39759] PMID:14660610, PMID:24563460
  (5Z,8Z,11Z,14Z)-eicosatetraenoate + reduced [NADPH--hemoprotein reductase] + O2 => 20-hydroxy-(5Z,8Z,11Z,14Z)-eicosatetraenoate + oxidized [NADPH--hemoprotein reductase] + H2O + H(+) [RHEA:39755] PMID:14660610, PMID:24563460
  N-[(5Z,8Z,11Z,14Z)-eicosatetraenoyl]-serotonin + reduced [NADPH--hemoprotein reductase] + O2 => 2-oxo-N-[(5Z,8Z,11Z,14Z)-eicosatetraenoyl]-serotonin + oxidized [NADPH--hemoprotein reductase] + H2O + H(+) [RHEA:50296] PMID:24563460
  Cofactors: heme
  Location: Endoplasmic reticulum membrane; Multi-pass membrane protein. Microsome membrane; Multi-pass membrane protein. Mitochondrion inner membrane; Multi-pass membrane protein
  Evidence for the pathway: curator inference (PMID:14660610, PMID:24563460)
Member: Cytochrome P450 4A11, gene CYP4A11, UniProt Q02928, EC 1.14.14.1, 1.14.14.80
  an organic molecule + reduced [NADPH--hemoprotein reductase] + O2 => an alcohol + oxidized [NADPH--hemoprotein reductase] + H2O + H(+) [RHEA:17149] PMID:10553002, PMID:10660572, PMID:15611369, PMID:1739747, PMID:7679927, PMID:8914854
  an omega-methyl-long-chain fatty acid + reduced [NADPH--hemoprotein reductase] + O2 => an omega-hydroxy-long-chain fatty acid + oxidized [NADPH--hemoprotein reductase] + H2O + H(+) [RHEA:56748] PMID:10553002, PMID:1739747, PMID:7679927, PMID:10620324
  dodecanoate + reduced [NADPH--hemoprotein reductase] + O2 => 12-hydroxydodecanoate + oxidized [NADPH--hemoprotein reductase] + H2O + H(+) [RHEA:38947] PMID:10553002, PMID:10620324, PMID:15611369, PMID:1739747, PMID:18065749, PMID:8914854
  tetradecanoate + reduced [NADPH--hemoprotein reductase] + O2 => 14-hydroxytetradecanoate + oxidized [NADPH--hemoprotein reductase] + H2O + H(+) [RHEA:40203] PMID:10553002, PMID:10620324, PMID:1739747
  hexadecanoate + reduced [NADPH--hemoprotein reductase] + O2 => 16-hydroxyhexadecanoate + oxidized [NADPH--hemoprotein reductase] + H2O + H(+) [RHEA:40199] PMID:10553002, PMID:10620324, PMID:1739747
  (9Z)-octadecenoate + reduced [NADPH--hemoprotein reductase] + O2 => 18-hydroxy-(9Z)-octadecenoate + oxidized [NADPH--hemoprotein reductase] + H2O + H(+) [RHEA:41728] PMID:10553002
  (5Z,8Z,11Z,14Z)-eicosatetraenoate + reduced [NADPH--hemoprotein reductase] + O2 => 20-hydroxy-(5Z,8Z,11Z,14Z)-eicosatetraenoate + oxidized [NADPH--hemoprotein reductase] + H2O + H(+) [RHEA:39755] PMID:10620324, PMID:10660572, PMID:15611369
  22-hydroxydocosanoate + reduced [NADPH--hemoprotein reductase] + O2 => 22-oxodocosanoate + oxidized [NADPH--hemoprotein reductase] + 2 H2O + H(+) [RHEA:39055] PMID:18182499
  22-oxodocosanoate + reduced [NADPH--hemoprotein reductase] + O2 => docosanedioate + oxidized [NADPH--hemoprotein reductase] + H2O + 2 H(+) [RHEA:39043] PMID:18182499
  (9R,10S)-epoxy-octadecanoate + reduced [NADPH--hemoprotein reductase] + O2 => 18-hydroxy-(9R,10S)-epoxy-octadecanoate + oxidized [NADPH--hemoprotein reductase] + H2O + H(+) [RHEA:53556] PMID:15145985
  3-hydroxyhexadecanoate + reduced [NADPH--hemoprotein reductase] + O2 => 3,16-dihydroxyhexadecanoate + oxidized [NADPH--hemoprotein reductase] + H2O + H(+) [RHEA:39731] PMID:18065749
  Cofactors: heme
  Regulation: Activated by cytochrome b5.
  Location: Endoplasmic reticulum membrane; Peripheral membrane protein. Microsome membrane; Peripheral membrane protein
  Evidence for the pathway: experimental (PMID:15611369)
Member: Cytochrome P450 4F11, gene CYP4F11, UniProt Q9HBI6, EC 1.14.14.1, 1.14.14.79, 1.14.14.80, 1.14.14.78
  an organic molecule + reduced [NADPH--hemoprotein reductase] + O2 => an alcohol + oxidized [NADPH--hemoprotein reductase] + H2O + H(+) [RHEA:17149] PMID:15364545, PMID:18065749, PMID:19932081, PMID:24138531, PMID:37373382
  an omega-methyl-long-chain fatty acid + reduced [NADPH--hemoprotein reductase] + O2 => an omega-hydroxy-long-chain fatty acid + oxidized [NADPH--hemoprotein reductase] + H2O + H(+) [RHEA:56748] PMID:15364545, PMID:19932081, PMID:37373382
  dodecanoate + reduced [NADPH--hemoprotein reductase] + O2 => 12-hydroxydodecanoate + oxidized [NADPH--hemoprotein reductase] + H2O + H(+) [RHEA:38947] PMID:18065749
  hexadecanoate + reduced [NADPH--hemoprotein reductase] + O2 => 16-hydroxyhexadecanoate + oxidized [NADPH--hemoprotein reductase] + H2O + H(+) [RHEA:40199] PMID:19932081, PMID:37373382
  (9Z)-octadecenoate + reduced [NADPH--hemoprotein reductase] + O2 => 18-hydroxy-(9Z)-octadecenoate + oxidized [NADPH--hemoprotein reductase] + H2O + H(+) [RHEA:41728] PMID:19932081
  (5Z,8Z,11Z,14Z)-eicosatetraenoate + reduced [NADPH--hemoprotein reductase] + O2 => 20-hydroxy-(5Z,8Z,11Z,14Z)-eicosatetraenoate + oxidized [NADPH--hemoprotein reductase] + H2O + H(+) [RHEA:39755] PMID:15364545, PMID:37373382
  (4Z,7Z,10Z,13Z,16Z,19Z)-docosahexaenoate + reduced [NADPH--hemoprotein reductase] + O2 => 22-hydroxy-(4Z,7Z,10Z,13Z,16Z,19Z)-docosahexaenoate + oxidized [NADPH--hemoprotein reductase] + H2O + H(+) [RHEA:40155] PMID:19932081
  8-hydroxy-(5Z,9E,11Z,14Z)-eicosatetraenoate + reduced [NADPH--hemoprotein reductase] + O2 => 8,20-dihydroxy-(5Z,9E,11Z,14Z)-eicosatetraenoate + oxidized [NADPH--hemoprotein reductase] + H2O + H(+) [RHEA:48660] PMID:15364545
  3-hydroxyhexadecanoate + reduced [NADPH--hemoprotein reductase] + O2 => 3,16-dihydroxyhexadecanoate + oxidized [NADPH--hemoprotein reductase] + H2O + H(+) [RHEA:39731] PMID:18065749, PMID:19932081
  3-hydroxyoctadecanoate + reduced [NADPH--hemoprotein reductase] + O2 => 3,18-dihydroxyoctadecanoate + oxidized [NADPH--hemoprotein reductase] + H2O + H(+) [RHEA:39735] PMID:18065749
  phylloquinone + reduced [NADPH--hemoprotein reductase] + O2 => omega-hydroxyphylloquinone + oxidized [NADPH--hemoprotein reductase] + H2O + H(+) [RHEA:41516] PMID:24138531
  menaquinone-4 + reduced [NADPH--hemoprotein reductase] + O2 => omega-hydroxymenaquinone-4 + oxidized [NADPH--hemoprotein reductase] + H2O + H(+) [RHEA:41520] PMID:24138531
  2-hexyl-5-pentylresorcinol + reduced [NADPH--hemoprotein reductase] + O2 = 2-hexyl-5-(5-hydroxypentyl)resorcinol + oxidized [NADPH--hemoprotein reductase] + H2O + H(+) [RHEA:76895] PMID:36565673
  2-hexyl-5-heptylresorcinol + reduced [NADPH--hemoprotein reductase] + O2 = 2-hexyl-5-(7-hydroxyheptyl)resorcinol + oxidized [NADPH--hemoprotein reductase] + H2O + H(+) [RHEA:76963] PMID:36565673
  12-hydroxy-(5Z,8Z,10E,14Z)-eicosatetraenoate + reduced [NADPH--hemoprotein reductase] + O2 => 12,20-dihydroxy-(5Z,8Z,10E,14Z)-eicosatetraenoate + oxidized [NADPH--hemoprotein reductase] + H2O + H(+) [RHEA:48664] PMID:37373382
  15-hydroxy-(5Z,8Z,11Z,13E)-eicosatetraenoate + reduced [NADPH--hemoprotein reductase] + O2 = 15,20-dihydroxy-(5Z,8Z,11Z,13E)-eicosatetraenoate + oxidized [NADPH--hemoprotein reductase] + H2O + H(+) [RHEA:78611] PMID:37373382
  Cofactors: heme
  Regulation: Inhibition of the long-chain fatty acid omega-monooxygenase activity by 4-hydroxynonenal (4-HNE) conjugation.
  Location: Endoplasmic reticulum membrane; Single-pass membrane protein. Microsome membrane; Single-pass membrane protein
  Function: A cytochrome P450 monooxygenase involved in the metabolism of various endogenous substrates, including fatty acids and their oxygenated derivatives (oxylipins) (PubMed:15364545, PubMed:18065749, PubMed:24138531, PubMed:37373382). Mechanistically, uses molecular oxygen inserting one oxygen atom into a substrate, and reducing the second into a water molecule, with two electrons provided by NADPH via cytochrome P450 reductase (CPR; NADPH-ferrihemoprotein reductase) (PubMed:15364545, PubMed:18065749, PubMed:24138531, PubMed:37373382). Catalyzes with high efficiency the oxidation of the terminal carbon (omega-oxidation) of 3-hydroxy fatty acids, such as 3-hydroxyhexadecanoic and 3-hydroxyoctadecanoic acids, likely participating in the biosynthesis of long-chain 3-hydroxydicarboxylic acids (PubMed:18065749, PubMed:19932081). Omega-hydroxylates and inactivates phylloquinone (vitamin K1), and menaquinone-4 (MK-4, a form of vitamin K2), both acting as cofactors in blood coagulation (PubMed:24138531). Metabolizes with low efficiciency fatty acids, including (5Z,8Z,11Z,14Z)-eicosatetraenoic acid (arachidonate) and its oxygenated metabolite 8-hydroxyeicosatetraenoic acid (8-HETE) (PubMed:15364545, PubMed:19932081). Catalyzes N- and O-demethylation of drugs such as erythromycin, benzphetamine, ethylmorphine, chlorpromazine, imipramine and verapamil (PubMed:15364545). Catalyzes the oxidation of dialkylresorcinol 2 (PubMed:36565673).
  Evidence for the pathway: experimental (PMID:15364545)

Pathway: arachidonate metabolism (lipid metabolism) in Homo sapiens (Human). (part 1 of 2)
